Alzheimer disease-presenilin pathway

Organism: multiple species (generic pathway)
Source: PANTHER Pathway P00004

The presenilin gamma-secretase complex (consisting of presenilin, nicastrin, Aph-1 and Pen-2) has been demonstrated to cleave several single-transmembrane proteins within the membrane domain, including the amyloid precursor protein, Notch, ErbB4, E-cadherin, Nectin-1alpha, and CD44. This cleavage only occurs sequentially after an inital cleavage on the extracellular side of the transmembrane domain by an alternate enzyme. Cleavage of APP by gamma-secretase after beta-secretase cleavage yields Abeta, the backbone of senile plaques in Alzheimer's disease, and an intracellular fragment capable of nuclear translocation and subsequent effects on gene transcription. Similarly, presenilin-mediated cleavage of Notch and ErbB4 yield intracellular fragments capable of signal transduction.
Medline=12142279
Medline=12834808
Medline=14598312
PMID: 12142279
PMID: 12834808
PMID: 14598312

Outcomes:
- Gene transcription: regulated by: Complex (AICD/Fe65/ Tip60)
- Gene transcription: regulated by: CD44 intracellular fragment
- Gene transcription: regulated by: Complex (LRP intracellular fragment/Fe65)
- Gene transcription: regulated by: Complex (beta-catenin/TCF/ LEF) {active}
- Gene transcription: regulated by: Nectin 1alpha intracellular fragment
- Gene transcription: regulated by: Erb-B4 intracellular fragment
- Gene transcription: regulated by: Complex (CSL/NICD) {active}
- Gene transcription: regulated by: HAC1 {active}

Steps (the source gives no order; links and order are inferred where one step's product is used by another):

Step 1: Truncation
Equation: Presenilin -> Presenilin N-terminal fragment + Presenilin C-terminal fragment
Location: Golgi apparatus
Where:
  Presenilin: family of Homo sapiens PSEN1, PSEN2; Arabidopsis thaliana At2g29900, At1g08700; Bos taurus PSEN2, PSEN1; Caenorhabditis elegans hop-1, sel-12, spe-4; Canis lupus familiaris PSEN1; Danio rerio psen1, psen2; Drosophila melanogaster Psn; Gallus gallus PSEN1, PSEN2; Macaca mulatta PSEN2, PSEN1; Mus musculus Psen2, Psen1; Pan troglodytes PSEN2, PSEN1; Rattus norvegicus Psen2, Psen1; Xenopus tropicalis psen2
  Presenilin N-terminal fragment: family of Homo sapiens PSEN1, PSEN2; Arabidopsis thaliana At2g29900, At1g08700; Bos taurus PSEN2, PSEN1; Caenorhabditis elegans hop-1, sel-12, spe-4; Canis lupus familiaris PSEN1; Danio rerio psen1, psen2; Drosophila melanogaster Psn; Gallus gallus PSEN1, PSEN2; Macaca mulatta PSEN2, PSEN1; Mus musculus Psen2, Psen1; Pan troglodytes PSEN2, PSEN1; Rattus norvegicus Psen2, Psen1; Xenopus tropicalis psen2
  Presenilin C-terminal fragment: family of Homo sapiens PSEN1, PSEN2; Arabidopsis thaliana At2g29900, At1g08700; Bos taurus PSEN2, PSEN1; Caenorhabditis elegans hop-1, sel-12, spe-4; Canis lupus familiaris PSEN1; Danio rerio psen1, psen2; Drosophila melanogaster Psn; Gallus gallus PSEN1, PSEN2; Macaca mulatta PSEN2, PSEN1; Mus musculus Psen2, Psen1; Pan troglodytes PSEN2, PSEN1; Rattus norvegicus Psen2, Psen1; Xenopus tropicalis psen2
Leads to: step 2

Step 2: Heterodimer association
Equation: Presenilin N-terminal fragment + Nicastrin + Pen-2 + Presenilin C-terminal fragment + Aph-1 -> Complex (Nicastrin/Aph-1/ Pen-2/Presenilin N-terminal fragment/ Presenilin C-terminal fragment) {active}
Location: Golgi apparatus
Where:
  Nicastrin: family of Homo sapiens NCSTN; Arabidopsis thaliana At3g52640/At3g52650; Caenorhabditis elegans aph-2; Drosophila melanogaster Nct; Macaca mulatta NCSTN; Mus musculus Ncstn; Pan troglodytes NCSTN; Rattus norvegicus Ncstn
  Pen-2: family of Homo sapiens PSENEN; Anopheles gambiae 1277857; Bos taurus PSENEN; Caenorhabditis elegans pen-2; Canis lupus familiaris PSENEN; Danio rerio psenen; Drosophila melanogaster pen-2; Mus musculus Psenen; Pan troglodytes PSENEN; Rattus norvegicus Psenen
  Aph-1: family of Homo sapiens APH1B; Anopheles gambiae 1279231; Arabidopsis thaliana At2g31440; Bos taurus APH1A; Caenorhabditis elegans aph-1; Danio rerio aph1b; Drosophila melanogaster aph-1; Macaca mulatta APH1B; Monodelphis domestica A0A5F8GTT5; Mus musculus Aph1b, Aph1c, Aph1a; Pan troglodytes APH1B; Rattus norvegicus Aph1a, Aph1b; Xenopus tropicalis aph1a
  Complex (Nicastrin/Aph-1/ Pen-2/Presenilin N-terminal fragment/ Presenilin C-terminal fragment) {active} = complex of Aph-1, Pen-2, Presenilin N-terminal fragment, Presenilin C-terminal fragment, Nicastrin
Leads to: step 3

Step 3: Transport
Equation: Complex (Nicastrin/Aph-1/ Pen-2/Presenilin N-terminal fragment/ Presenilin C-terminal fragment) {active} [Golgi apparatus] -> Complex (Nicastrin/Aph-1/ Pen-2/Presenilin N-terminal fragment/ Presenilin C-terminal fragment) {active} [cytosol]
Leads to: step 29, step 7, step 46, step 22, step 32, step 25, step 12

Step 4: Truncation
Equation: Notch [Golgi apparatus] -> Notch C-terminal fragment [Golgi apparatus] + Notch N-terminal fragment [cytosol]
Catalysed by: Furin [Golgi apparatus]
Where:
  Notch: family of Homo sapiens NOTCH1, NOTCH4, NOTCH2, NOTCH3; Bos taurus NOTCH3, NOTCH2; Canis lupus familiaris NOTCH1, NOTCH2; Drosophila melanogaster N; Macaca mulatta NOTCH3, NOTCH2, NOTCH1; Mus musculus Notch3, Notch2, Notch4; Pan troglodytes NOTCH4, NOTCH3, NOTCH1; Rattus norvegicus Notch1, Notch2, Notch3
  Notch C-terminal fragment: family of Homo sapiens NOTCH1, NOTCH4, NOTCH2, NOTCH3; Bos taurus NOTCH3, NOTCH2; Canis lupus familiaris NOTCH1, NOTCH2; Drosophila melanogaster N; Macaca mulatta NOTCH3, NOTCH2, NOTCH1; Mus musculus Notch3, Notch2, Notch4; Pan troglodytes NOTCH4, NOTCH3, NOTCH1; Rattus norvegicus Notch1, Notch2, Notch3
  Notch N-terminal fragment: family of Homo sapiens NOTCH1, NOTCH4, NOTCH2, NOTCH3; Bos taurus NOTCH3, NOTCH2; Canis lupus familiaris NOTCH1, NOTCH2; Drosophila melanogaster N; Macaca mulatta NOTCH3, NOTCH2, NOTCH1; Mus musculus Notch3, Notch2, Notch4; Pan troglodytes NOTCH4, NOTCH3, NOTCH1; Rattus norvegicus Notch1, Notch2, Notch3
  Furin: family of Homo sapiens FURIN, PCSK1, PCSK7, PCSK2, PCSK6, PCSK4; Anopheles gambiae 1269379; Bos taurus PCSK1, PCSK2, PCSK6, FURIN; Branchiostoma floridae LOC118418937; Caenorhabditis elegans bli-4, egl-3, kpc-1; Canis lupus familiaris PCSK7, PCSK1, FURIN; Drosophila melanogaster amon, Fur1, Fur2; Gallus gallus FURIN; Macaca mulatta PCSK1, PCSK2, SNRPA1, FURIN, PCSK7; Monodelphis domestica PCSK2; Mus musculus Pcsk7, Furin, Pcsk1, Pcsk4, Pcsk5, Pcsk6, Pcsk2; Pan troglodytes PCSK7, PCSK1, PCSK2, PCSK6, FURIN; Rattus norvegicus Furin, Pcsk7, Pcsk4, Pcsk1, Pcsk2, Pcsk6; Schizosaccharomyces pombe 972h- krp1; Xenopus tropicalis furin
Leads to: step 5

Step 5: Heterodimer association
Equation: Notch C-terminal fragment [Golgi apparatus] + Notch N-terminal fragment [cytosol] -> Complex (Notch N-terminal fragment/Notch C-terminal fragment) [cytosol]
Where:
  Complex (Notch N-terminal fragment/Notch C-terminal fragment) = complex of Notch N-terminal fragment, Notch C-terminal fragment
Leads to: step 6

Step 6: Truncation
Equation: Complex (Notch N-terminal fragment/Notch C-terminal fragment) [cytosol] -> Notch transmembrane fragment [cytosol] + Complex (Notch N-terminal fragment/Notch extracellular fragment)
Catalysed by: TACE [cytosol]
Where:
  Notch transmembrane fragment: family of Homo sapiens NOTCH1, NOTCH4, NOTCH2, NOTCH3; Bos taurus NOTCH3, NOTCH2; Canis lupus familiaris NOTCH1, NOTCH2; Drosophila melanogaster N; Macaca mulatta NOTCH3, NOTCH2, NOTCH1; Mus musculus Notch3, Notch2, Notch4; Pan troglodytes NOTCH4, NOTCH3, NOTCH1; Rattus norvegicus Notch1, Notch2, Notch3
  Complex (Notch N-terminal fragment/Notch extracellular fragment) = complex of Notch extracellular fragment, Notch N-terminal fragment
  Notch extracellular fragment: family of Homo sapiens NOTCH1, NOTCH4, NOTCH2, NOTCH3; Bos taurus NOTCH3, NOTCH2; Canis lupus familiaris NOTCH1, NOTCH2; Drosophila melanogaster N; Macaca mulatta NOTCH3, NOTCH2, NOTCH1; Mus musculus Notch3, Notch2, Notch4; Pan troglodytes NOTCH4, NOTCH3, NOTCH1; Rattus norvegicus Notch1, Notch2, Notch3
  TACE: family of Homo sapiens ADAM17; Bos taurus ADAM17; Canis lupus familiaris ADAM17; Mus musculus Adam17; Rattus norvegicus Adam17
Leads to: step 7

Step 7: Truncation
Equation: Notch transmembrane fragment -> NICD + Notch fragment
Location: cytosol
Catalysed by: Complex (Nicastrin/Aph-1/ Pen-2/Presenilin N-terminal fragment/ Presenilin C-terminal fragment) {active}
Where:
  NICD: family of Homo sapiens NOTCH1, NOTCH4, NOTCH2, NOTCH3; Bos taurus NOTCH3, NOTCH2; Canis lupus familiaris NOTCH1, NOTCH2; Drosophila melanogaster N; Macaca mulatta NOTCH3, NOTCH2, NOTCH1; Mus musculus Notch3, Notch2, Notch4; Pan troglodytes NOTCH4, NOTCH3, NOTCH1; Rattus norvegicus Notch1, Notch2, Notch3
  Notch fragment: family of Homo sapiens NOTCH1, NOTCH4, NOTCH2, NOTCH3; Bos taurus NOTCH3, NOTCH2; Canis lupus familiaris NOTCH1, NOTCH2; Drosophila melanogaster N; Macaca mulatta NOTCH3, NOTCH2, NOTCH1; Mus musculus Notch3, Notch2, Notch4; Pan troglodytes NOTCH4, NOTCH3, NOTCH1; Rattus norvegicus Notch1, Notch2, Notch3
Leads to: step 8

Step 8: Transport
Equation: NICD [cytosol] -> NICD [nucleus]
Leads to: step 9

Step 9: Heterodimer association
Equation: CSL + NICD -> Complex (CSL/NICD) {active}
Location: nucleus
Where:
  CSL: family of Homo sapiens RBPJL, RBPJ; Bos taurus RBPJ, RBPJL; Caenorhabditis elegans lag-1; Drosophila melanogaster Su(H); Gallus gallus RBPJ; Macaca mulatta RBPJ; Monodelphis domestica A0A5F8H915; Mus musculus Rbpj, Rbpjl; Ornithorhynchus anatinus RBPJ; Pan troglodytes RBPJL, RBPJ; Rattus norvegicus Rbpj, Rbpjl; Schizosaccharomyces pombe 972h- cbf12, cbf11
  Complex (CSL/NICD) {active} = complex of NICD, CSL
Leads to: Gene transcription

Step 10: Heterodimer association
Equation: APP + Fe65 -> Complex (APP/Fe65)
Location: cytosol
Where:
  APP: family of Homo sapiens APP; Gallus gallus APP; Mus musculus App; Rattus norvegicus App
  Fe65: family of Homo sapiens APBB2, APBB3; Bos taurus APBB2, APBB3; Canis lupus familiaris APBB3, APBB2; Macaca mulatta APBB3, APBB2; Monodelphis domestica APBB2; Mus musculus Apbb2, Apbb3, Apbb1; Pan troglodytes APBB1, APBB2, APBB3; Rattus norvegicus Apbb3, Apbb1
  Complex (APP/Fe65) = complex of APP, Fe65
Leads to: step 11

Step 11: Truncation
Equation: Complex (APP/Fe65) [cytosol] -> Complex (C99/Fe65) [cytosol] + APPbeta
Catalysed by: BACE-1 {active} [cytosol]
Where:
  Complex (C99/Fe65) = complex of Fe65, C99
  C99: family of Homo sapiens APP; Gallus gallus APP; Mus musculus App; Rattus norvegicus App
  APPbeta: family of Homo sapiens APP; Gallus gallus APP; Mus musculus App; Rattus norvegicus App
  BACE-1: family of Homo sapiens BACE2, BACE1; Bos taurus BACE1; Macaca mulatta BACE1; Monodelphis domestica BACE1; Mus musculus Bace1; Pan troglodytes BACE1, BACE2
Leads to: step 12

Step 12: Truncation
Equation: Complex (C99/Fe65) [cytosol] -> Complex (AICD/Fe65) [cytosol] + Abeta
Catalysed by: Complex (Nicastrin/Aph-1/ Pen-2/Presenilin N-terminal fragment/ Presenilin C-terminal fragment) {active} [cytosol]
Where:
  Complex (AICD/Fe65) = complex of AICD, Fe65
  AICD: family of Homo sapiens APP; Gallus gallus APP; Mus musculus App; Rattus norvegicus App
  Abeta: family of Homo sapiens APP; Gallus gallus APP; Mus musculus App; Rattus norvegicus App
Leads to: step 13

Step 13: Transport
Equation: Complex (AICD/Fe65) [cytosol] -> Complex (AICD/Fe65) [nucleus]
Leads to: step 14

Step 14: Heterodimer association
Equation: Complex (AICD/Fe65) + Tip60 -> Complex (AICD/Fe65/ Tip60)
Location: nucleus
Where:
  Tip60: family of Homo sapiens KAT5, KAT7; Bos taurus KAT7, KAT5; Canis lupus familiaris KAT5, KAT7; Gallus gallus KAT7; Monodelphis domestica KAT7, KAT5; Mus musculus Kat5, Kat7; Pan troglodytes KAT5, KAT7; Rattus norvegicus Kat5, Kat7
  Complex (AICD/Fe65/ Tip60) = complex of Fe65, AICD, Tip60
Leads to: Gene transcription

Step 15: State transition
Equation: Ire-1 -> Ire-1
Location: endoplasmic reticulum
Catalysed by: Unfolded protein
Where:
  Ire-1: family of Homo sapiens ERN1; Arabidopsis thaliana IRE1A, At3g11870, IRE1B; Bos taurus ERN1; Canis lupus familiaris ERN1; Macaca mulatta ERN1; Mus musculus Ern1, Ern2; Oryza sativa Japonica Group IRE1; Pan troglodytes ERN1, ERN2; Rattus norvegicus Ern1, Ern2; Saccharomyces cerevisiae S288C IRE1; Schizosaccharomyces pombe 972h- ire1
Leads to: step 16

Step 16: Truncation
Equation: Ire-1 -> Ire-1 C-terminal fragment + Ire-1 N-terminal fragment
Location: endoplasmic reticulum
Catalysed by: Presenilin
Where:
  Ire-1 C-terminal fragment: family of Homo sapiens ERN1; Arabidopsis thaliana IRE1A, At3g11870, IRE1B; Bos taurus ERN1; Canis lupus familiaris ERN1; Macaca mulatta ERN1; Mus musculus Ern1, Ern2; Oryza sativa Japonica Group IRE1; Pan troglodytes ERN1, ERN2; Rattus norvegicus Ern1, Ern2; Saccharomyces cerevisiae S288C IRE1; Schizosaccharomyces pombe 972h- ire1
  Ire-1 N-terminal fragment: family of Homo sapiens ERN1; Arabidopsis thaliana IRE1A, At3g11870, IRE1B; Bos taurus ERN1; Canis lupus familiaris ERN1; Macaca mulatta ERN1; Mus musculus Ern1, Ern2; Oryza sativa Japonica Group IRE1; Pan troglodytes ERN1, ERN2; Rattus norvegicus Ern1, Ern2; Saccharomyces cerevisiae S288C IRE1; Schizosaccharomyces pombe 972h- ire1
Leads to: step 17

Step 17: Transport
Equation: Ire-1 C-terminal fragment [endoplasmic reticulum] -> Ire-1 C-terminal fragment [nucleus]
Leads to: step 18

Step 18: State transition
Equation: HAC1 -> HAC1 {active}
Location: nucleus
Catalysed by: Ire-1 C-terminal fragment
Where:
  HAC1: family of Homo sapiens TRIM2, TRIM3; Bos taurus TRIM2, TRIM3; Canis lupus familiaris TRIM3; Gallus gallus TRIM2; Macaca mulatta TRIM3; Monodelphis domestica TRIM2, TRIM3; Mus musculus Trim2, Trim3; Pan troglodytes TRIM2, TRIM3; Rattus norvegicus Trim2, Trim3; Saccharomyces cerevisiae S288C HAC1
Leads to: Gene transcription

Step 19: Heterodimer association
Equation: Complex (Nectin 1alpha/Afadin) + Complex (E-cadherin/beta-catenin/ gammacatenin/alphacatenin/ actin) -> Complex (Nectin 1alpha/Afadin/ alphacatenin/actin/ beta-catenin/gammacatenin/ E-cadherin)
Location: cytosol
Where:
  Complex (Nectin 1alpha/Afadin) = complex of Afadin, Nectin 1alpha
  Afadin: family of Homo sapiens AFDN; Canis lupus familiaris AFDN; Macaca mulatta AFDN; Mus musculus Afdn
  Nectin 1alpha: family of Homo sapiens NECTIN1; Bos taurus NECTIN1; Canis lupus familiaris NECTIN1; Macaca mulatta NECTIN1; Mus musculus Nectin1; Rattus norvegicus Nectin1
  Complex (E-cadherin/beta-catenin/ gammacatenin/alphacatenin/ actin) = complex of beta-catenin, actin, alphacatenin, E-cadherin, gammacatenin
  beta-catenin: family of Homo sapiens CTNNB1; Bos taurus CTNNB1; Canis lupus familiaris CTNNB1; Danio rerio ctnnb1, ctnnb2; Drosophila melanogaster arm; Macaca mulatta CTNNB1; Monodelphis domestica CTNNB1; Mus musculus Ctnnb1; Ornithorhynchus anatinus CTNNB1; Pan troglodytes CTNNB1; Rattus norvegicus Ctnnb1; Strongylocentrotus purpuratus LOC576711
  actin: family of Homo sapiens ACTR2, ACTG1, ACTB, ACTA1, ACTBL2, ACTG2, ACTA2, ACTC1; Anopheles gambiae Act5C, 1281498; Arabidopsis thaliana ACT5, ACT4, ACT2, ACT12, ACT9, ACT7; Aspergillus nidulans FGSC A4 acnA; Bos taurus ACTG1, ACTR2, ACTG2, ACTA2, ACTB, ACTA1, ACTC1; Branchiostoma floridae LOC118428935, LOC118429849, LOC118429846, LOC118404043, LOC118429847, LOC118428931, LOC118430578, LOC118428830, LOC118429843, LOC118412592, LOC118424557, LOC118429845, LOC118411412, LOC118430581, LOC118429848; Caenorhabditis briggsae A0AAE9EZP3; Caenorhabditis elegans act-5, act-1, act-3, arx-2, act-4, act-2; Canis lupus familiaris ACTB, ACTR2; Chlamydomonas reinhardtii CHLRE_13g603700v5; Ciona intestinalis LOC100176797, F6SCP4, LOC100185123; Cryptococcus deneoformans JEC21 CNA04650; Danio rerio acta2, actb2, actb1, acta1a, F1RCB6, acta1b, actc2, actr2a, actc1b, actr2b; Dictyostelium discoideum act22, act3, act10, act18, act23, act1; Dictyostelium purpureum DICPUDRAFT_90232, DICPUDRAFT_46519, DICPUDRAFT_48914; Drosophila melanogaster Arp53D, Act88F, Act79B, Act87E, Act5C, Act42A, Act57B; Entamoeba histolytica HM-1:IMSS EHI_107290; Eremothecium gossypii ATCC 10895 ACT1; Gallus gallus ACTG1L, ACTB, ACTR2, ACTC1, ACTA2, ACTG2, ACTG1, ACTA1; Giardia lamblia ATCC 50803 GL50803_0040817; Leishmania major ACT; Macaca mulatta ACTB, ACTG2, ACTR2, ACTC1, ACTG1; Monodelphis domestica ACTG2, LOC100016601, ACTC1, LOC130456557, LOC103092677, ACTG1, LOC100020439, ACTBL2, LOC100029767, F6ZPQ4; Monosiga brevicollis MONBRDRAFT_37852; Mus musculus Actr2, Acta1, Actc1, Actbl2, Acta2, Actb, Actg1, Actg2; Mycosarcoma maydis UMAG_11232; Nematostella vectensis NEMVEDRAFT_v1g169611, NEMVEDRAFT_v1g234494, NEMVEDRAFT_v1g210933, NEMVEDRAFT_v1g242065, NEMVEDRAFT_v1g188243; Neurospora crassa OR74A act; Ornithorhynchus anatinus LOC100073534, ACTB, LOC100092493, ACTG2; Oryza sativa Japonica Group A0A0P0XZ28, ACT1, Os12g0163700, ACT2, ACT7, Os05g0106600, ACT3, Os05g0438800; Pan troglodytes ACTBL2, ACTA1, ACTR2, ACTB, ACTC1; Parastagonospora nodorum SN15 A0A7U2I1Q5; Physcomitrium patens LOC112289521, LOC112281618, LOC112280574, LOC112289636, LOC112287653, LOC112281251; Plasmodium falciparum 3D7 ACT1, ACT2; Pristionchus pacificus WBGene00098673, WBGene00275837; Puccinia graminis f. sp. tritici CRL 75-36-700-3 PGTG_05488; Rattus norvegicus Actg2, Actr2, Actg1, Actb, Acta1, Actbl2, Actc1; Saccharomyces cerevisiae S288C ACT1; Schizosaccharomyces pombe 972h- act1; Sclerotinia sclerotiorum 1980 UF-70 SS1G_08733; Strongylocentrotus purpuratus LOC592912, LOC581500, CYIIIB, CYIIIA, LOC581650; Trichomonas vaginalis G3 A0A8U0WPZ0, TVAG_512800, TVAG_090470, TVAG_054030; Trichoplax adhaerens TRIADDRAFT_35956, TRIADDRAFT_49626, TRIADDRAFT_63375, TRIADDRAFT_56111; Trypanosoma brucei brucei TREU927 Tb09.211.0620; Xenopus tropicalis actb, MGC75582, actg1, top1mt, acta4, acta2, actc1; Yarrowia lipolytica CLIB122 ACT1
  E-cadherin: family of Homo sapiens CDH1, CDH3; Anopheles gambiae AGAP007207; Danio rerio cdh1; Drosophila melanogaster shg; Macaca mulatta CDH3; Mus musculus Cdh3, Cdh1; Pan troglodytes CDH3, CDH1; Rattus norvegicus Cdh1, Cdh3
  gammacatenin: family of Homo sapiens JUP; Bos taurus JUP; Macaca mulatta JUP; Monodelphis domestica JUP; Mus musculus Jup; Rattus norvegicus Jup
  Complex (Nectin 1alpha/Afadin/ alphacatenin/actin/ beta-catenin/gammacatenin/ E-cadherin) = complex of Nectin 1alpha, E-cadherin, actin, Afadin, gammacatenin, beta-catenin, alphacatenin
Leads to: step 20, step 21

Step 20: Dissociation
Equation: Complex (Nectin 1alpha/Afadin/ alphacatenin/actin/ beta-catenin/gammacatenin/ E-cadherin) -> actin + Afadin + alphacatenin + gammacatenin + E-cadherin + beta-catenin
Location: cytosol
Leads to: step 35, step 37

Step 21: Truncation
Equation: Complex (Nectin 1alpha/Afadin/ alphacatenin/actin/ beta-catenin/gammacatenin/ E-cadherin) [cytosol] -> Nectin 1alpha N-terminal fragment + Nectin 1alpha C-terminal fragment [cytosol]
Catalysed by: TACE | Membrane metalloprotease
Where:
  Nectin 1alpha N-terminal fragment: family of Homo sapiens NECTIN1; Bos taurus NECTIN1; Canis lupus familiaris NECTIN1; Macaca mulatta NECTIN1; Mus musculus Nectin1; Rattus norvegicus Nectin1
  Nectin 1alpha C-terminal fragment: family of Homo sapiens NECTIN1; Bos taurus NECTIN1; Canis lupus familiaris NECTIN1; Macaca mulatta NECTIN1; Mus musculus Nectin1; Rattus norvegicus Nectin1
  Membrane metalloprotease: family of Homo sapiens MMP25, MMP24, MMP15, MMP14, MMP16, MMP17; Bos taurus MMP14, MMP15; Macaca mulatta MMP14, MMP15, MMP24; Mus musculus Mmp16, Mmp25, Mmp14, Mmp17, Mmp15, Mmp24; Pan troglodytes MMP15, MMP14; Rattus norvegicus Mmp15, Mmp16, Mmp14, Mmp24
Leads to: step 22

Step 22: Truncation
Equation: Nectin 1alpha C-terminal fragment -> Nectin 1alpha intracellular fragment + Nectin 1alpha transmembrane fragment
Location: cytosol
Catalysed by: Complex (Nicastrin/Aph-1/ Pen-2/Presenilin N-terminal fragment/ Presenilin C-terminal fragment) {active}
Where:
  Nectin 1alpha intracellular fragment: family of Homo sapiens NECTIN1; Bos taurus NECTIN1; Canis lupus familiaris NECTIN1; Macaca mulatta NECTIN1; Mus musculus Nectin1; Rattus norvegicus Nectin1
  Nectin 1alpha transmembrane fragment: family of Homo sapiens NECTIN1; Bos taurus NECTIN1; Canis lupus familiaris NECTIN1; Macaca mulatta NECTIN1; Mus musculus Nectin1; Rattus norvegicus Nectin1
Leads to: step 23

Step 23: Transport
Equation: Nectin 1alpha intracellular fragment [cytosol] -> Nectin 1alpha intracellular fragment [nucleus]
Leads to: Gene transcription

Step 24: Truncation
Equation: LRP [cytosol] -> LRP C-terminal fragment [cytosol] + LRP N-terminal fragment
Catalysed by: Membrane metalloprotease [cytosol]
Where:
  LRP: family of Homo sapiens LRP3, LRP1B, LRP1, LRP6, LRP4, LRP2, LRP5; Bos taurus LRP1, LRP6, LRP5, LRP3; Canis lupus familiaris LRP4, LRP1, LRP5, LRP6; Macaca mulatta LRP3, LRP1B, LRP4, LRP2, LRP6; Monodelphis domestica LRP1B, LRP6; Mus musculus Lrp4, Lrp6, Lrp5, Lrp1, Lrp3, Lrp1b, Lrp2; Ornithorhynchus anatinus LRP6; Pan troglodytes LRP3, LRP4, LRP6, LRP5, LRP1, LRP2, LRP1B; Rattus norvegicus Lrp4, Lrp5, Lrp1, Lrp6, Lrp3
  LRP C-terminal fragment: family of Homo sapiens LRP3, LRP1B, LRP1, LRP6, LRP4, LRP2, LRP5; Bos taurus LRP1, LRP6, LRP5, LRP3; Canis lupus familiaris LRP4, LRP1, LRP5, LRP6; Macaca mulatta LRP3, LRP1B, LRP4, LRP2, LRP6; Monodelphis domestica LRP1B, LRP6; Mus musculus Lrp4, Lrp6, Lrp5, Lrp1, Lrp3, Lrp1b, Lrp2; Ornithorhynchus anatinus LRP6; Pan troglodytes LRP3, LRP4, LRP6, LRP5, LRP1, LRP2, LRP1B; Rattus norvegicus Lrp4, Lrp5, Lrp1, Lrp6, Lrp3
  LRP N-terminal fragment: family of Homo sapiens LRP3, LRP1B, LRP1, LRP6, LRP4, LRP2, LRP5; Bos taurus LRP1, LRP6, LRP5, LRP3; Canis lupus familiaris LRP4, LRP1, LRP5, LRP6; Macaca mulatta LRP3, LRP1B, LRP4, LRP2, LRP6; Monodelphis domestica LRP1B, LRP6; Mus musculus Lrp4, Lrp6, Lrp5, Lrp1, Lrp3, Lrp1b, Lrp2; Ornithorhynchus anatinus LRP6; Pan troglodytes LRP3, LRP4, LRP6, LRP5, LRP1, LRP2, LRP1B; Rattus norvegicus Lrp4, Lrp5, Lrp1, Lrp6, Lrp3
Leads to: step 25

Step 25: Truncation
Equation: LRP C-terminal fragment -> LRP transmembrane fragment + LRP intracellular fragment
Location: cytosol
Catalysed by: Complex (Nicastrin/Aph-1/ Pen-2/Presenilin N-terminal fragment/ Presenilin C-terminal fragment) {active}
Where:
  LRP transmembrane fragment: family of Homo sapiens LRP3, LRP1B, LRP1, LRP6, LRP4, LRP2, LRP5; Bos taurus LRP1, LRP6, LRP5, LRP3; Canis lupus familiaris LRP4, LRP1, LRP5, LRP6; Macaca mulatta LRP3, LRP1B, LRP4, LRP2, LRP6; Monodelphis domestica LRP1B, LRP6; Mus musculus Lrp4, Lrp6, Lrp5, Lrp1, Lrp3, Lrp1b, Lrp2; Ornithorhynchus anatinus LRP6; Pan troglodytes LRP3, LRP4, LRP6, LRP5, LRP1, LRP2, LRP1B; Rattus norvegicus Lrp4, Lrp5, Lrp1, Lrp6, Lrp3
  LRP intracellular fragment: family of Homo sapiens LRP3, LRP1B, LRP1, LRP6, LRP4, LRP2, LRP5; Bos taurus LRP1, LRP6, LRP5, LRP3; Canis lupus familiaris LRP4, LRP1, LRP5, LRP6; Macaca mulatta LRP3, LRP1B, LRP4, LRP2, LRP6; Monodelphis domestica LRP1B, LRP6; Mus musculus Lrp4, Lrp6, Lrp5, Lrp1, Lrp3, Lrp1b, Lrp2; Ornithorhynchus anatinus LRP6; Pan troglodytes LRP3, LRP4, LRP6, LRP5, LRP1, LRP2, LRP1B; Rattus norvegicus Lrp4, Lrp5, Lrp1, Lrp6, Lrp3
Leads to: step 26

Step 26: Heterodimer association
Equation: Fe65 + LRP intracellular fragment -> Complex (LRP intracellular fragment/Fe65)
Location: cytosol
Where:
  Complex (LRP intracellular fragment/Fe65) = complex of Fe65, LRP intracellular fragment
Leads to: step 27

Step 27: Transport
Equation: Complex (LRP intracellular fragment/Fe65) [cytosol] -> Complex (LRP intracellular fragment/Fe65) [nucleus]
Leads to: Gene transcription

Step 28: Truncation
Equation: Erb-B4 [cytosol] -> Erb-B4 N-terminal fragment + Erb-B4 C-terminal fragment [cytosol]
Catalysed by: TACE [cytosol]
Where:
  Erb-B4: family of Homo sapiens ERBB4; Gallus gallus ERBB4; Macaca mulatta ERBB4; Monodelphis domestica ERBB4; Mus musculus Erbb4; Ornithorhynchus anatinus ERBB4; Pan troglodytes ERBB4; Rattus norvegicus Erbb4
  Erb-B4 N-terminal fragment: family of Homo sapiens ERBB4; Gallus gallus ERBB4; Macaca mulatta ERBB4; Monodelphis domestica ERBB4; Mus musculus Erbb4; Ornithorhynchus anatinus ERBB4; Pan troglodytes ERBB4; Rattus norvegicus Erbb4
  Erb-B4 C-terminal fragment: family of Homo sapiens ERBB4; Gallus gallus ERBB4; Macaca mulatta ERBB4; Monodelphis domestica ERBB4; Mus musculus Erbb4; Ornithorhynchus anatinus ERBB4; Pan troglodytes ERBB4; Rattus norvegicus Erbb4
Leads to: step 29

Step 29: Truncation
Equation: Erb-B4 C-terminal fragment -> Erb-B4 transmembrane fragment + Erb-B4 intracellular fragment
Location: cytosol
Catalysed by: Complex (Nicastrin/Aph-1/ Pen-2/Presenilin N-terminal fragment/ Presenilin C-terminal fragment) {active}
Where:
  Erb-B4 transmembrane fragment: family of Homo sapiens ERBB4; Gallus gallus ERBB4; Macaca mulatta ERBB4; Monodelphis domestica ERBB4; Mus musculus Erbb4; Ornithorhynchus anatinus ERBB4; Pan troglodytes ERBB4; Rattus norvegicus Erbb4
Leads to: step 30

Step 30: Transport
Equation: Erb-B4 intracellular fragment [cytosol] -> Erb-B4 intracellular fragment [nucleus]
Leads to: Gene transcription

Step 31: Truncation
Equation: CD44 [cytosol] -> CD44 C-terminal fragment [cytosol] + CD44 N-terminal fragment
Catalysed by: Membrane metalloprotease [cytosol]
Where:
  CD44: family of Homo sapiens CD44; Macaca mulatta CD44; Mus musculus Cd44; Pan troglodytes CD44; Rattus norvegicus Cd44
  CD44 C-terminal fragment: family of Homo sapiens CD44; Macaca mulatta CD44; Mus musculus Cd44; Pan troglodytes CD44; Rattus norvegicus Cd44
  CD44 N-terminal fragment: family of Homo sapiens CD44; Macaca mulatta CD44; Mus musculus Cd44; Pan troglodytes CD44; Rattus norvegicus Cd44
Leads to: step 32

Step 32: Truncation
Equation: CD44 C-terminal fragment -> CD44 intracellular fragment + CD44 transmembrane fragment
Location: cytosol
Catalysed by: Complex (Nicastrin/Aph-1/ Pen-2/Presenilin N-terminal fragment/ Presenilin C-terminal fragment) {active}
Where:
  CD44 intracellular fragment: family of Homo sapiens CD44; Macaca mulatta CD44; Mus musculus Cd44; Pan troglodytes CD44; Rattus norvegicus Cd44
  CD44 transmembrane fragment: family of Homo sapiens CD44; Macaca mulatta CD44; Mus musculus Cd44; Pan troglodytes CD44; Rattus norvegicus Cd44
Leads to: step 33

Step 33: Transport
Equation: CD44 intracellular fragment [cytosol] -> CD44 intracellular fragment [nucleus]
Leads to: Gene transcription

Step 34: Dissociation
Equation: Complex (E-cadherin/beta-catenin/ gammacatenin/alphacatenin/ actin) -> actin + alphacatenin + gammacatenin + beta-catenin
Location: cytosol
Leads to: step 35, step 37

Step 35: Transport
Equation: beta-catenin [cytosol] -> beta-catenin [nucleus]
Leads to: step 36

Step 36: Heterodimer association
Equation: beta-catenin + TCF/LEF -> Complex (beta-catenin/TCF/ LEF) {active}
Location: nucleus
Where:
  TCF/LEF: family of Homo sapiens TCF7L2, TCF7L1, LEF1; Bos taurus LEF1, TCF7L1; Canis lupus familiaris LEF1; Danio rerio lef1, tcf7l1a; Gallus gallus LEF1; Macaca mulatta LEF1, TCF7L1; Monodelphis domestica LEF1, F7AIP6; Mus musculus Tcf7l1, Lef1, Tcf7l2; Pan troglodytes TCF7L1, TCF7, LEF1; Rattus norvegicus Lef1; Xenopus tropicalis tcf7l1
  Complex (beta-catenin/TCF/ LEF) {active} = complex of beta-catenin, TCF/LEF
Leads to: Gene transcription

Step 37: State transition
Equation: beta-catenin -> beta-catenin
Location: cytosol
Catalysed by: GSK-3beta {active}
Where:
  GSK-3beta: family of Homo sapiens GSK3B; Arabidopsis thaliana ASK3, ASK2, ASK1, ASK5, ASK7, ASK9, ASK8, ASK4; Caenorhabditis elegans gsk-3; Ciona intestinalis gsk; Danio rerio gsk3ba, gsk3bb; Dictyostelium discoideum gskA; Drosophila melanogaster gskt; Gallus gallus GSK3A; Macaca mulatta GSK3B; Monodelphis domestica GSK3B; Mus musculus Gsk3b; Neurospora crassa OR74A prk-1; Oryza sativa Japonica Group Os10g0521700, Os01g0296100, Os01g0252100; Rattus norvegicus Gsk3b; Saccharomyces cerevisiae S288C RIM11; Schizosaccharomyces pombe 972h- gsk31, gsk3; Strongylocentrotus purpuratus LOC764638
Leads to: step 38

Step 38: State transition
Equation: beta-catenin -> beta-catenin
Location: cytosol
Catalysed by: Presenilin
Leads to: step 39

Step 39: State transition
Equation: beta-catenin -> (degraded)
Location: cytosol
Catalysed by: Proteasome

Step 40: Heterodimer association
Equation: Wnt + Frizzled [cytosol] -> Complex (Wnt/Frizzled) [cytosol]
Where:
  Wnt: family of Homo sapiens WNT3A, WNT9A, WNT2, FSTL1, WNT11, WNT10A, WNT4, WNT8B, WNT7B, WNT7A, WNT9B, WNT3, WNT16, WNT2B, WNT1, WNT8A, WNT5B, WNT6, WNT5A, WNT10B; Anopheles gambiae AGAP009734; Bos taurus WNT2B, WNT6, WNT8B, WNT16, WNT9B, WNT7A, WNT10A, WNT1, WNT5A, WNT2, WNT11, WNT3, WNT8A; Branchiostoma floridae LOC118411526, LOC118405857, LOC118415326, LOC118427476, LOC118430603, LOC118405399; Caenorhabditis briggsae A0AAE9ABW3, A0AAE9EQL0; Caenorhabditis elegans cwn-2, egl-20; Canis lupus familiaris WNT5A, WNT6, WNT7A, WNT11, WNT8B, WNT10A; Ciona intestinalis wnt5; Danio rerio wnt8a, wnt5b, wnt8b, wnt10a, wnt11, wnt7bb, wnt3, wnt4, wnt2, wnt1, wnt7aa; Drosophila melanogaster Wnt4, Wnt2, wg, Wnt5; Gallus gallus WNT7B, WNT2B, WNT8C, WNT5A, WNT4, WNT11, WNT3A, WNT7A; Macaca mulatta WNT2B, WNT7B, WNT5B, WNT8A, WNT16, WNT8B, WNT9B, WNT3, WNT1, WNT7A, WNT2, WNT10B; Monodelphis domestica WNT2, F6WHM2, WNT5A, WNT2B, F6SXE3; Mus musculus Wnt10a, Wnt9a, Wnt4, Wnt8a, Wnt16, Wnt7b, Wnt1, Wnt3, Wnt2, Wnt5a, Wnt9b, Wnt3a, Wnt10b, Wnt8b, Wnt11, Wnt6, Wnt7a, Wnt5b, Wnt2b; Ornithorhynchus anatinus WNT2, WNT8B; Pan troglodytes WNT3A, WNT8A, WNT11, WNT2B, WNT8B, WNT16, WNT3, WNT2, WNT9A, WNT5B, WNT10B, WNT10A, WNT1; Rattus norvegicus Wnt16, Wnt7a, Wnt11, Wnt8b, Wnt3, Wnt5b, Wnt8a, Wnt5a, Wnt6, Wnt9a, Wnt1, Wnt2b, Wnt7b, Wnt4, Wnt10a, Wnt10b, Wnt9b; Xenopus tropicalis wnt3, wnt1, wnt11
  Frizzled: family of Homo sapiens FZD10, FZD3, FZD6, FZD8, FZD7, FZD1, FZD5, FZD4, FZD9, FZD2; Anopheles gambiae AGAP010442; Bos taurus FZD4, FZD3, FZD1, FZD10, FZD2, FZD7, FZD6, FZD5; Canis lupus familiaris FZD4, FZD6, FZD9, FZD5, FZD3; Danio rerio fzd9b, fzd2, fzd5, fzd7a, fzd7b, fzd8b, fzd8a, fzd10; Drosophila melanogaster fz2, fz3, fz; Gallus gallus FZD4, FZD7, FZD1, FZD10; Macaca mulatta FZD10, FZD6, FZD4, FZD3; Monodelphis domestica FZD3, F7E9U1, FZD8, FZD2, FZD7; Mus musculus Fzd4, Fzd9, Fzd1, Fzd3, Fzd5, Fzd10, Fzd7, Fzd8, Fzd6, Fzd2; Ornithorhynchus anatinus FZD2, FZD4; Pan troglodytes FZD4, FZD8, FZD3, FZD2, FZD10, FZD6, FZD7, FZD9, FZD5; Rattus norvegicus Fzd5, Fzd1, Fzd4, Fzd6, Fzd8, Fzd2, Fzd9, Fzd7; Xenopus tropicalis fzd7, fzd4
  Complex (Wnt/Frizzled) = complex of Wnt, Frizzled
Leads to: step 41

Step 41: State transition
Equation: Dsh -> Dsh {active}
Location: cytosol
Catalysed by: Complex (Wnt/Frizzled)
Where:
  Dsh: family of Homo sapiens DVL1, DVL3, DVL2; Bos taurus DVL2, DVL3; Canis lupus familiaris DVL3, DVL2, DVL1; Danio rerio dvl3a; Gallus gallus DVL2; Macaca mulatta DVL3; Monodelphis domestica F6TYA8, F7BUW7; Mus musculus Dvl2, Dvl3, Dvl1; Pan troglodytes DVL3, DVL1, DVL2; Rattus norvegicus Dvl1, Dvl2, Dvl3
Leads to: step 42

Step 42: State transition
Equation: GSK-3beta {active} -> GSK-3beta
Location: cytosol
Regulated by: Dsh {active}

Step 43: State transition
Equation: Capacitative calcium channels -> Capacitative calcium channels {active}
Location: endoplasmic reticulum
Regulated by: Presenilin
Where:
  Capacitative calcium channels: family of Homo sapiens TRPC7, TRPC5, TRPC1, TRPC6, TRPC4; Bos taurus TRPC4, TRPC1, TRPC7, TRPC3; Caenorhabditis elegans trp-2; Canis lupus familiaris TRPC1, TRPC4, TRPC3, TRPC7; Drosophila melanogaster trp, trpl, Trpgamma; Gallus gallus TRPC7, TRPC3, TRPC1; Macaca mulatta TRPC7, TRPC3, TRPC1, TRPC5, TRPC4; Monodelphis domestica TRPC6, A0A5F8GPI0, F7CZL9, TRPC4; Mus musculus Trpc2, Trpc1, Trpc3, Trpc6, Trpc7, Trpc5, Trpc4; Ornithorhynchus anatinus TRPC3, TRPC6; Pan troglodytes TRPC3, TRPC7, TRPC6, TRPC4, TRPC1; Rattus norvegicus Trpc5, Trpc3, Trpc6, Xndc1n, Trpc1, Trpc7, Trpc4
Leads to: step 44

Step 44: Transport
Equation: Ca2+ [cytosol] -> Ca2+ [endoplasmic reticulum]
Positive regulators: Capacitative calcium channels {active} [endoplasmic reticulum]

Step 45: Truncation
Equation: Complex (E-cadherin/beta-catenin/ gammacatenin/alphacatenin/ actin) [cytosol] -> E-cadherin N-terminal fragment + E-cadherin C-terminal fragment [cytosol]
Catalysed by: Matrix metalloprotease
Where:
  E-cadherin N-terminal fragment: family of Homo sapiens CDH1, CDH3; Danio rerio cdh1; Macaca mulatta CDH3; Mus musculus Cdh3, Cdh1; Pan troglodytes CDH3, CDH1; Rattus norvegicus Cdh1, Cdh3
  E-cadherin C-terminal fragment: family of Homo sapiens CDH1, CDH3; Danio rerio cdh1; Macaca mulatta CDH3; Mus musculus Cdh3, Cdh1; Pan troglodytes CDH3, CDH1; Rattus norvegicus Cdh1, Cdh3
  Matrix metalloprotease: family of Homo sapiens MMP20, MMP25, MMP2, MMP15, MMP16, MMP9, MMP13, MMP1, MMP14, MMP21, MMP8, MMP7, MMP27, MMP24, MMP23B, MMP19; Bos taurus MMP20, MMP14, MMP24, MMP15, MMP9, MMP16, MMP13, MMP1, MMP2; Caenorhabditis elegans zmp-2; Canis lupus familiaris MMP20, MMP9, MMP24, MMP13, MMP2; Gallus gallus MMP27, MMP2; Macaca mulatta MMP9, MMP13, MMP7, MMP1, MMP28, MMP27, MMP25, MMP14, MMP24, MMP19, MMP21, MMP15, MMP8, MMP2, MMP20, MMP12, MMP16; Monodelphis domestica LPCAT2, MMP16, F6SPF3; Mus musculus Mmp12, Mmp14, Mmp21, Mmp7, Mmp16, Mmp13, Mmp19, Mmp2, Mmp20, Mmp23, Mmp15, Mmp9, Mmp8, Mmp24; Ornithorhynchus anatinus MMP16; Pan troglodytes MMP8, MMP2, MMP27, MMP14, MMP20, MMP25, MMP21, MMP24, MMP7, MMP19, MMP15, MMP16, MMP1, MMP9; Rattus norvegicus Mmp8, Mmp21, Mmp7, Mmp20, Mmp15, Mmp14, Mmp2, Mmp12, Mmp9, Mmp23, Mmp13; Xenopus tropicalis mmp2
Leads to: step 46

Step 46: Truncation
Equation: E-cadherin C-terminal fragment -> E-cadherin transmembrane fragment + E-cadherin intracellular fragment
Location: cytosol
Catalysed by: Complex (Nicastrin/Aph-1/ Pen-2/Presenilin N-terminal fragment/ Presenilin C-terminal fragment) {active}
Where:
  E-cadherin transmembrane fragment: family of Homo sapiens CDH1, CDH3; Danio rerio cdh1; Macaca mulatta CDH3; Mus musculus Cdh3, Cdh1; Pan troglodytes CDH3, CDH1; Rattus norvegicus Cdh1, Cdh3
  E-cadherin intracellular fragment: family of Homo sapiens CDH1, CDH3; Danio rerio cdh1; Macaca mulatta CDH3; Mus musculus Cdh3, Cdh1; Pan troglodytes CDH3, CDH1; Rattus norvegicus Cdh1, Cdh3

Step 47: Truncation
Equation: Pro-BACE-1 -> BACE-1 {active} + BACE-1 pro-domain
Location: Golgi apparatus
Catalysed by: Furin
Where:
  Pro-BACE-1: family of Homo sapiens BACE2, BACE1; Bos taurus BACE1; Macaca mulatta BACE1; Monodelphis domestica BACE1; Mus musculus Bace1; Pan troglodytes BACE1, BACE2
  BACE-1 pro-domain: family of Homo sapiens BACE2, BACE1; Bos taurus BACE1; Macaca mulatta BACE1; Monodelphis domestica BACE1; Mus musculus Bace1; Pan troglodytes BACE1, BACE2

Genes (110): ACTA1, ACTA2, ACTB, ACTBL2, ACTC1, ACTG1, ACTG2, ACTR2, ADAM17, AFDN, APBB2, APBB3, APH1B, APP, BACE1, BACE2, CD44, CDH1, CDH3, CTNNB1, DVL1, DVL2, DVL3, ERBB4, ERN1, FSTL1, FURIN, FZD1, FZD10, FZD2, FZD3, FZD4, FZD5, FZD6, FZD7, FZD8, FZD9, GSK3B, JUP, KAT5, KAT7, LEF1, LRP1, LRP1B, LRP2, LRP3, LRP4, LRP5, LRP6, MMP1, MMP13, MMP14, MMP15, MMP16, MMP17, MMP19, MMP2, MMP20, MMP21, MMP23B, MMP24, MMP25, MMP27, MMP7, MMP8, MMP9, NCSTN, NECTIN1, NOTCH1, NOTCH2, NOTCH3, NOTCH4, PCSK1, PCSK2, PCSK4, PCSK6, PCSK7, PSEN1, PSEN2, PSENEN, RBPJ, RBPJL, TCF7L1, TCF7L2, TRIM2, TRIM3, TRPC1, TRPC4, TRPC5, TRPC6, TRPC7, WNT1, WNT10A, WNT10B, WNT11, WNT16, WNT2, WNT2B, WNT3, WNT3A, WNT4, WNT5A, WNT5B, WNT6, WNT7A, WNT7B, WNT8A, WNT8B, WNT9A, WNT9B